Pathway: polypeptide chain elongation
Organism: Prochlorococcus marinus (strain MIT 9313)

Class: Protein biosynthesis

Member: Elongation factor P, gene efp (PMT_0031), UniProt Q7V9B9
  Location: Cytoplasm
  Function: Involved in peptide bond synthesis. Stimulates efficient translation and peptide-bond synthesis on native or reconstituted 70S ribosomes in vitro. Probably functions indirectly by altering the affinity of the ribosome for aminoacyl-tRNA, thus increasing their reactivity as acceptors for peptidyl transferase.
  Evidence for the pathway: by sequence model
